Category: toll
Organism: Homo sapiens
Source: HPMR, functional category of intercellular communication
Parent category: receptor

Members (10):
1. MLNR, TLR10, TLR2, TLR3, TLR4, TLR5, TLR6, TLR7, TLR8, TLR9